Subunit: COL13A1
Organism: Homo sapiens

Complexes listed under this subunit:
Collagen type XIII trimer: COL13A1 [ComplexPortal; PMID 17876790, 14755292, 1916105]